Caption: Implications of TLR4 in inflammation in pancreatic islets. TLR4 on the surface of β-cells and macrophages is activated by FFA and high glucose, which induces oxidative stress and ROS generation by upregulating expression of caspase-3 and PARP. The cytokine IL-1β is released via the TLR4-NF-κB signaling pathway in pancreatic β-cells and macrophages. Eventually, the generation of IL-1β and ROS induces the pancreatic β-cell dysfunction (decreased production and secretion of insulin) and the apoptosis/cell death of β-cells. Moreover, M2 macrophages from bone marrow or adipose tissue enter pancreatic-islet tissue and translate into M1 macrophages. Activated M1 macrophages increase the level of ROS and IL-1β to aggravate inflammation and further deteriorate dysfunction of β-cell in pancreatic islets.62
Paper: Toll-Like Receptor 4 and Inflammatory Micro-Environment of Pancreatic Islets in Type-2 Diabetes Mellitus: A Therapeutic Perspective. Zhaoping Wang, et al. Diabetes Metab Syndr Obes. 2020;13:4261-4272. PMC7666984, F2
Pathway figure: Implications of TLR4 in inflammation in pancreatic islets
